Urea cycle/amino group metabolism in Homo sapiens
Subsystem of iAT_PLT_636, a genome-scale metabolic model of Homo sapiens. It holds 7 reactions and 6 genes.

1. Sarcosine dehydrogenase (m) (SARDHm)
   FAD + Sarcosine + 5,6,7,8-Tetrahydrofolate -> FADH2 + Glycine + 5,10-Methylenetetrahydrofolate  (mitochondria)
   Genes: SARDH

2. L-Ornithine:2-oxo-acid aminotransferase (ORNTArm), EC 2.6.1.13
   2-Oxoglutarate + Ornithine <-> L-Glutamate 5-semialdehyde + L-Glutamate  (mitochondria)
   Genes: OAT

3. Ornithine carbamoyltransferase, irreversible (OCBTm), EC 2.1.3.3
   Carbamoyl phosphate + Ornithine -> L-Citrulline + H+ + Phosphate  (mitochondria)
   Genes: OTC

4. Arginase (ARGN), EC 3.5.3.1
   L-Arginine + H2O -> Ornithine + Urea  (cytosol)
   Genes: ARG1

5. Glycine amidinotransferase (c) (GLYAMDTRc), EC 2.1.4.1
   L-Arginine + Glycine <-> Guanidinoacetate + Ornithine  (cytosol)
   Genes: GATM

6. Guanidinoacetate N-methyltransferase (c) (GACMTRc), EC 2.1.1.2
   S-Adenosyl-L-methionine + Guanidinoacetate <-> S-Adenosyl-L-homocysteine + Creatine cytosol + H+  (cytosol)
   Genes: GAMT

7. HCO3 equilibration reaction (HCO3Em), EC 4.2.1.1
   CO2 + H2O <-> H+ + Bicarbonate  (mitochondria)